MNXR131769: carboxylesterase

Reaction: Unknown (MNXM1104963) + 5'-Deoxy-5-fluorocytidine (MNXM6115) = capecitabine (MNXM8368) + H2O (WATER)
Not balanced or not checked.
EC numbers: 3.1.1.1 (carboxylesterase)

The same reaction in each source database:
- SABIO-RK 13125: H2O + Capecitabine = Unknown + 5'-Deoxy-5-fluorocytidine
